Pathway figure: Reactions and enzymes of the three major methanogenic pathways (i
Paper: Milk Fatty Acids as Potential Biomarkers of Enteric Methane Emissions in Dairy Cattle: A Review. Emily C. Youngmark, et al. Animals (Basel). 2025 Aug;15(15). PMC12345473, F2
Candidate Homo sapiens genes, from OCR of the figure and alias matching: SIRPA, ATP8A2, WDTC1, APRT, MFAP1

Caption: Reactions and enzymes of the three major methanogenic pathways (i.e., hydrogenotrophic, methylotrophic, and acetoclastic) in the rumen. Hydrogenotrophic (green arrows): 1. Free CO2 is reduced by ferredoxin (Fdred, reduced form; Fdox, oxidized form). Methanofuran (MFR) is attached to the resulting CHO molecule via ligation of formylmethanofuran dehydrogenase. 2. The formyl group is transferred via formylmethanofuran–tetrahydromethanopterin N-formyltransferase to tetrahydromethanopterin (H4MPT), forming formyl-H4MPT and releasing MFR. 3. Formyl-H4MPT is hydrolyzed by N5, N10 methenyltetrahydromethanopterin cyclohydrolase, resulting in methenyl-H4MPT and H2O. 4. Methenyl-H4MPT is reduced to methylene-H4MPT by N5, N10-methylenetetrahydromethanopterin dehydrogenase with electrons from coenzyme F420. 5. Methylene-H4MPT is further reduced to methyl- H4MPT by N5, N10-methylenetetrahydromethanopterin reductase with electrons from coenzyme F420. 6. H4MPT is removed by N5-methyltetrahydromethanopterin, and the methyl group is transferred to coenzyme M (CoM) by coenzyme M-methyltransferase, forming methyl-S-CoM. 7. Reduction via methyl–coenzyme M reductase forms CH4, coenzyme B, and coenzyme M (CoB and CoM). 8. Heterodisulfide reductase reduces the sulfur groups on CoB and CoM, which are recycled back into the pathway. Methylotrophic (blue arrows): 1. Methyl groups from methanol/methylamines (CH3-R), carried by cognate corrinoid proteins, are transferred to CoM-SH via substrate-specific methyltransferases. 2. In the presence of H2, CH3-SCoM is reduced to CH4, or the lack of H2 triggers oxidation of CH3-ScoM, subsequently resulting in CO2, via the reverse hydrogenotrophic pathway previously described. Acetoclastic (orange arrows): 1. Acetate (CH-COOH) is activated into acetyl-CoA via acetyl-CoA synthetase and ATP. 2. Carbon monoxide dehydrogenase/acetyl-CoA synthase converts acetyl-CoA to methyl and carbonyl groups, then the carbonyl group is oxidized by ferredoxin while the methyl group is transferred to H4MPT. 3. CH4 is produced following the last two steps of the hydrogenotrophic pathway. Adapted from Lyu et al. [23] and Lessner [24]. Created in BioRender. Youngmark, E. (2025) https://BioRender.com/r19u943 (accessed on 16 May 2025)
